Regulon: vanR regulon
Species: Corynebacterium glutamicum ATCC 13032
Database: Abasy Atlas
Regulator gene: cg2615

Repressed targets (3):
- cg2617, vanillate O-demethylase: strong evidence
- cg2616, vanillate O-demethylase oxygenase: strong evidence
- cg2618, vanillate transporter VanK: strong evidence
